Ethylene Glycol Degradation (PW002093)

Organism: Escherichia coli K-12 MG1655
Source: ECMDB

Reactions of these enzymes among the pathway's metabolites:
1. Ethylene glycol + NAD <=> Glycolaldehyde + NADH + Hydrogen Ion; enzyme: Lactaldehyde reductase (fucO)
2. Glycolaldehyde + NAD + Water => Glycolic acid + NADH + 2 Hydrogen Ion; enzyme: Lactaldehyde dehydrogenase (aldA)

Proteins:
Lactaldehyde dehydrogenase (aldA, b1415, P25553); Lactaldehyde reductase (fucO, b2799, P0A9S1)

Metabolites:
Ethylene glycol; Glycolaldehyde; Glycolic acid; Hydrogen ion; NAD; NADH; Water